Curated chemical-gene interactions, Comparative Toxicogenomics Database
Organism: Rattus norvegicus

Interactions in context:
- [the compound co-treated with Zalcitabine] results in decreased expression of ANO3 mRNA (PMID 18606552)
- [the compound co-treated with Zalcitabine] results in increased expression of ARNT2 mRNA (PMID 18606552)
- [the compound co-treated with Zalcitabine] results in increased expression of ATP2B4 mRNA (PMID 18606552)
- [the compound co-treated with Zalcitabine] results in increased expression of BPTF mRNA (PMID 18606552)
- [the compound co-treated with Zalcitabine] results in decreased expression of C10H17ORF75 mRNA (PMID 18606552)
- [the compound co-treated with Zalcitabine] results in decreased expression of DEPDC1B mRNA (PMID 18606552)
- [the compound co-treated with Zalcitabine] results in increased expression of DLG5 mRNA (PMID 18606552)
- [the compound co-treated with Zalcitabine] results in decreased expression of ESRRG mRNA (PMID 18606552)
- [the compound co-treated with Zalcitabine] results in decreased expression of FAM81A mRNA (PMID 18606552)
- [the compound co-treated with Zalcitabine] results in decreased expression of FPGT mRNA (PMID 18606552)
- [the compound co-treated with Zalcitabine] results in decreased expression of GLA mRNA (PMID 18606552)
- [the compound co-treated with Zalcitabine] results in increased expression of IRF7 mRNA (PMID 18606552)
- [the compound co-treated with Zalcitabine] results in decreased expression of KIF5A mRNA (PMID 18606552)
- [the compound co-treated with Zalcitabine] results in increased expression of LAMA5 mRNA (PMID 18606552)
- [the compound co-treated with Zalcitabine] results in decreased expression of LUZP2 mRNA (PMID 18606552)
- [the compound co-treated with Zalcitabine] results in increased expression of MIDN mRNA (PMID 18606552)
- [the compound co-treated with Zalcitabine] results in decreased expression of NECAB1 mRNA (PMID 18606552)
- [the compound co-treated with Zalcitabine] results in decreased expression of NKIRAS1 mRNA (PMID 18606552)
- [the compound co-treated with Zalcitabine] results in increased expression of NPY mRNA (PMID 18606552)
- [the compound co-treated with Zalcitabine] results in increased expression of NTRK2 mRNA alternative form (PMID 18606552)
- [the compound co-treated with Zalcitabine] results in increased expression of PER2 mRNA (PMID 18606552)
- [the compound co-treated with Zalcitabine] results in decreased expression of RAB27B mRNA (PMID 18606552)
- [the compound co-treated with Zalcitabine] results in increased expression of REG3B mRNA (PMID 18606552)
- [the compound co-treated with Zalcitabine] results in increased expression of REG3B protein (PMID 18606552)
- [the compound co-treated with Zalcitabine] results in decreased expression of ROBO2 mRNA (PMID 18606552)
- [the compound co-treated with Zalcitabine] results in decreased expression of SANBR mRNA (PMID 18606552)
- [the compound co-treated with Zalcitabine] results in increased expression of SCUBE1 mRNA (PMID 18606552)
- [the compound co-treated with Zalcitabine] results in decreased expression of SENP5 mRNA (PMID 18606552)
- [the compound co-treated with Zalcitabine] results in decreased expression of SLC35G2 mRNA (PMID 18606552)
- [the compound co-treated with Zalcitabine] results in increased expression of SLC4A8 mRNA (PMID 18606552)
- [the compound co-treated with Zalcitabine] results in decreased expression of ST8SIA3 mRNA (PMID 18606552)
- [the compound co-treated with Zalcitabine] results in decreased expression of SV2B mRNA (PMID 18606552)
- [the compound co-treated with Zalcitabine] results in increased expression of VGF mRNA (PMID 18606552)

Compound: gp120 protein, Human immunodeficiency virus 1 (MeSH C514793)
